Pathway: menaquinone biosynthesis
Organism: Protochlamydia amoebophila (strain UWE25)

Class: Quinol/quinone metabolism

Member: 2-succinyl-5-enolpyruvyl-6-hydroxy-3-cyclohexene-1-carboxylate synthase, gene menD (pc1068), UniProt Q6MCA7, EC 2.2.1.9
  isochorismate + 2-oxoglutarate + H(+) = 5-enolpyruvoyl-6-hydroxy-2-succinyl-cyclohex-3-ene-1-carboxylate + CO2 [RHEA:25593]
  Cofactors: Mg(2+), Mn(2+), thiamine diphosphate
  Evidence for the pathway: by sequence model

Sub-pathway: menaquinol from 1,4-dihydroxy-2-naphthoate
Step 2 of 2: Demethylmenaquinone methyltransferase, gene menG (pc1060), UniProt Q6MCB5, EC 2.1.1.163
  a 2-demethylmenaquinol + S-adenosyl-L-methionine = a menaquinol + S-adenosyl-L-homocysteine + H(+) [RHEA:42640]
  Evidence for the pathway: by sequence model
